acetylajmaline (cpd24991) in ModelSEED biochemistry

formula C22H29N2O3, charge 1, mass 368.0; SMILES CC[C@@H]1[C@@H](O)N2[C@H]3C[C@@]45c6ccccc6[NH+](C)[C@H]4[C@@H]2C[C@H]1C3[C@H]5OC(C)=O; InChIKey SRISWFJLVRCABV-MOCMLKAESA-O

MetaCyc CPD-7956

Formed in:
- 17-O-Acetylnorajmaline <=> acetylajmaline (rxn24701)
Consumed in:
- acetylajmaline <=> Ajmaline (rxn24704)